Network: SARS-CoV-2 nsp3 to RIG-I-IRF7/3 signaling pathway
KEGG network element N01320, Homo sapiens
Type: Pathogen

[Definition]
nsp3 -| ISG15 == IRF3

[Steps]
(1) nsp3 inhibits ISG15.
(2) ISG15 forms a complex with IRF3.

[Perturbants]
K25013 (nsp3)  nsp3; SARS coronavirus non-structural protein 3

[Genes]
ISG15; ISG15 ubiquitin like modifier (GeneID 9636)
IRF3; interferon regulatory factor 3 (GeneID 3661)

[Network maps]
RLR signaling (nt06519)
SARS coronavirus 2 (SARS-CoV-2) (nt06171)

[Pathways]
Coronavirus disease - COVID-19 (hsa05171)

[Diseases]
COVID-19 (H02398)

[References]
McClain CB and Vabret N. SARS-CoV-2: the many pros of targeting PLpro. Signal Transduct Target Ther 5:223 (2020) doi:10.1038/s41392-020-00335-z
Stancioiu F et al. A dissection of SARSCoV2 with clinical implications (Review). Int J Mol Med 46:489-508 (2020) doi:10.3892/ijmm.2020.4636
